Caption: Cellular pathology of neurodegenerative and neurodevelopmental diseases and its correlation with microglial response and modulation of TSPO ligand-binding potentials. Neurodegeneration initiated by cellular protein modification or aggregation induces an inflammatory response, accompanied by activation of the M1 and/or M2 microglial pathway. Proinflammatory (M1) microglial phenotype activated by LPS, Tumor necrosis factor alpha TNF-α, or Interferon gamma IFNγ stimulation is characterized by the expression of inducible nitric oxide synthase iNOS, MHC II, and significantly increased TSPO BP as well as ROS overproduction and secretion of injury-mediated cytokines. The anti-inflammatory (M2) microglial phenotype is stimulated by interleukins (IL-4, IL-10, IL-13) characterized by the secretion of brain-derived neurotrophic factor (BDNF), Insulin growth factor 1 (IGF-1), and anti-inflammatory cytokines []. Abbreviations: AD—Alzheimer disease; AMPK—5′ AMP-activated protein kinase; BDNF—brain derived neutrophic factor; BPAD—Bipolar affective disorder; HD—Huntington disease; IFNγ—Interferon gamma; IGF1—Insulin growth factor 1; IL—Interleukin; iNOS—Inducible nitric oxide synthase; LPS—Lipopolysaccharide; MDD—Major depressive disorder; MHCII—Major histocompatibility complex protein class II; PD—Parkinson disease; SCZ—Schizophrenia; TNF-α—Tumor necrosis factor alpha.
Paper: Diagnostic and Therapeutic Potential of TSPO Studies Regarding Neurodegenerative Diseases, Psychiatric Disorders, Alcohol Use Disorders, Traumatic Brain Injury, and Stroke: An Update. Jasmina Dimitrova-Shumkovska, et al. Cells. 2020 Apr;9(4):870. PMC7226777, F3
Pathway figure: Cellular pathology of neurodegenerative and neurodevelopmental diseases and its correlation with microglial response and modulation of TSPO ligand-binding potentials
